Reaction catalysed:
- a 5'-end (N(7)-methyl 5'-triphosphoguanosine)-ribonucleoside in mRNA + H2O = N(7)-methyl-GDP + a 5'-end phospho-ribonucleoside in mRNA + 2 H(+)
Rhea reactions: a 5'-end (N(7)-methyl 5'-triphosphoguanosine)-ribonucleoside in mRNA + H2O = N(7)-methyl-GDP + a 5'-end phospho-ribonucleoside in mRNA + 2 H(+) (RHEA:67484)
Cofactors recorded on its proteins: Mn(2+) (22), Mg(2+) (21), Co(2+) (6), Zn(2+) (4)

Swiss-Prot proteins (30 in 15 organisms):
- Arabidopsis thaliana (Mouse-ear cress): DCP2 (Q8GW31)
- Bos taurus (Bovine): DCP1B (Q3SZL6), NUDT16 (A1A4Q9), NUDT17 (A4FUG7), NUDT3 (A2VE79)
- Caenorhabditis elegans: dcap-2 (O62255)
- Danio rerio (Zebrafish) (Brachydanio rerio): nudt17 (Q4V8V2)
- Homalodisca vitripennis (Glassy-winged sharpshooter) (Homalodisca coagulata): NUDT16 (P0DKY8)
- Homo sapiens (Human): DCP1A (Q9NPI6), DCP1B (Q8IZD4), DCP2 (Q8IU60), NUDT16 (Q96DE0), NUDT17 (P0C025), NUDT3 (O95989)
- Mus musculus (Mouse): Dcp1a (Q91YD3), Dcp1b (Q3U564), Dcp2 (Q9CYC6), Nudt16 (Q6P3D0), Nudt17 (Q9CWD3), Nudt3 (Q9JI46)
- Ovis aries (Sheep): NUDT16 (Q2V8X7)
- Pongo abelii (Sumatran orangutan) (Pongo pygmaeus abelii): DCP1B (Q5R413), DCP2 (Q5REQ8)
- Rattus norvegicus (Rat): Nudt3 (Q566C7)
- Saccharomyces cerevisiae (strain ATCC 204508 / S288c) (Baker's yeast): DCP2 (P53550)
- Sus scrofa (Pig): DCP1A (I3LHS8)
- Trypanosoma brucei brucei (strain 927/4 GUTat10.1): NH4 (Q583R7)
- Xenopus laevis (African clawed frog): nudt16 (Q6TEC1), nudt17 (Q5PQ04)
- Xenopus tropicalis (Western clawed frog) (Silurana tropicalis): nudt17 (Q5M8V2)

This is EC 3.6.1.62, 5'-(N(7)-methylguanosine 5'-triphospho)-[mRNA] hydrolase.
Other names: m(7)GpppN-mRNA hydrolase
Class: Hydrolases (EC 3.-.-.-) > Acting on acid anhydrides (EC 3.6.-.-) > In phosphorus-containing anhydrides (EC 3.6.1.-)
Comments:
- Decapping of mRNA is a critical step in eukaryotic mRNA turnover.
- The enzyme is unable to cleave a free cap structure (m(7)GpppG).
- The enzyme from Vaccinia virus is synergistically activated in the presence of Mg(2+) and Mn(2+).
- Formerly EC 3.6.1.30.
